Reaction: alpha-D-glucose (MNXM1105027) = C00267_biomass (MNXM496864)
Not balanced or not checked.
Compounds:
- alpha-D-glucose (MNXM1105027; chebi:17925), C6H12O6, charge 0, SMILES OC[C@H]1O[C@H](O)[C@H](O)[C@@H](O)[C@@H]1O
- C00267_biomass (MNXM496864; seedM:cpd29876)

The same reaction in each source database:
- ModelSEED: alpha-D-Glucose = C00267_biomass

Names: Bc1

Source identifiers: ModelSEED rxn31608
MetaNetX MNXR179923
